AMPK signaling pathway
A Novel Cardioprotective Agent in Cardiac Transplantation: Metformin Activation of AMP-Activated Protein Kinase Decreases Acute Ischemia-Reperfusion Injury and Chronic Rejection. Jocelyn T. Chin, et al. Yale J Biol Med. 2011 Dec;84(4):423-432. PMC3238328, F1

AMPK signaling pathway. When stressors, such as hypoxia and glucose deprivation, or agonists, such as AICAR, increase AMP levels, AMP binds AMPK cooperatively. AMPK is then activated through phosphorylation by LKB1. Active phosphorylated AMPK inhibits biosynthesis and stimulates fatty acid oxidation and glycolysis to maintain energy supply during ischemia.

Possible Homo sapiens genes, matched automatically to the figure's text: PRKAG1, PRKAB1, PRKAG2, STK11, PRKAB2, PRKAA1, PRKAG3, PRKAA2, MFAP1
